Ginkgetin: A Promising Multitarget Agent for Diverse Diseases
Ginkgetin: A Promising Multitarget Agent for Diverse Diseases. Zhitong Sun, et al. Biomolecules. 2026 Apr;16(4). PMC13113499, F2

Molecular mechanisms underlying the biological activities of ginkgetin (GK): (1) GK attenuates oxidative stress and maintains mitochondrial homeostasis by reducing ROS and lipid peroxidation, restoring antioxidant enzymes, and activating the Nrf2/HO-1 pathway; (2) GK suppresses inflammatory responses through inhibition of NF-κB, MAPK, JAK2/STAT3 and cGAS–STING signaling, leading to decreased production of pro-inflammatory cytokines (TNF-α, IL-1β and IL-6); (3) GK regulates cell fate in a context-dependent manner by inducing apoptosis or ferroptosis in pathological cells, while protecting normal cells via modulation of autophagy, and suppressing excessive apoptosis; (4) GK inhibits abnormal cell proliferation, adipogenesis and extracellular matrix remodeling, and modulates microRNAs. Created with BioRender. Sun, Z. (2026) https://app.biorender.com/illustrations/696c588a617f6364031a43ca?slideId=f9475d20-5c06-4a34-814e-9b40dd35cef5 (accessed on 20 March 2026)

Candidate Homo sapiens genes, from OCR of the figure and alias matching: CAT, TNF, STAT3, JAK2, BAX, GPX4, SLC7A11, MTOR
